Neuropeptide Y receptor type 2 (gene NPY2R, UniProt P49146, HMDBP13636); also called NPY2-R, NPY-Y2 receptor, Y2 receptor

Organism: Homo sapiens
Specific function: Receptor for neuropeptide Y and peptide YY. The rank order of affinity of this receptor for pancreatic polypeptides is PYY > NPY > PYY (3-36) > NPY (2-36) > [Ile-31, Gln-34] PP > [Leu-31, Pro-34] NPY > PP, [Pro-34] PYY and NPY free acid.
Domains: 7tm_1 (PF00001)

Pathways:
Neuroactive ligand-receptor interaction (map04080)

Associated metabolites:
Neuropeptide Y

Gene Ontology:
Biological process: elevation of cytosolic calcium ion concentration; nitric oxide mediated signal transduction; positive regulation of cell-substrate adhesion; G-protein coupled receptor signaling pathway; outflow tract morphogenesis; regulation of sensory perception of pain; negative regulation of excitatory postsynaptic membrane potential; secretion; negative regulation of cAMP-mediated signaling; positive regulation of peptide secretion; positive regulation of dopamine secretion; positive regulation of circadian sleep/wake cycle, non-REM sleep; negative regulation of secretion; negative regulation of nervous system process; behavioral fear response; cardiac left ventricle morphogenesis; negative regulation of feeding behavior; locomotory behavior; aging; positive regulation of smooth muscle contraction; adenylate cyclase-inhibiting G-protein coupled receptor signaling pathway; negative regulation of synaptic transmission, glutamatergic
Cellular component: cilium; integral to plasma membrane; non-motile cilium; plasma membrane
Molecular function: neuropeptide Y receptor activity; peptide YY receptor activity; signaling receptor activity; calcium channel regulator activity

References:
PMID 15815621, PMID 15489334, PMID 8643460, PMID 7592910, PMID 8632753, PMID 7559383, PMID 8975716